Pathway figure: Biological pathways associated with the response to Ni(S-tcitr)2 in yeast
Paper: Mechanistic insights on the mode of action of an antiproliferative thiosemicarbazone-nickel complex revealed by an integrated chemogenomic profiling study. Enrico Baruffini, et al. Sci Rep. 2020;10:10524. PMC7324377, Figure 1
Candidate Homo sapiens genes, from OCR of the figure and alias matching: AN, PROA, APOE, HLA-DRB1

Caption: Biological pathways associated with the response to Ni(S-tcitr)2 in yeast. (a) Interaction maps of the genes that cause Ni(S-tcitr)2 sensitivity or resistance when deleted, generated with the functional annotation tool DAVID and visualized with the Enrichment Map plugin of Cytoscape. (b–d) same as (a) but applied to the indicated gene networks (‘chromatin/transcription’, ‘tubulin complex assembly’ and ‘Thr metabolism’ in panels b, c and d, respectively) and visualized with the Cytoscape (GeneMANIA plugin). Red and green nodes indicate genes that confer either Ni(S-tcitr)2 resistance or sensitivity when deleted. Each node represents a functional category (e.g., a GO term or a KEGG pathway) and the width of the edges increases with the degree of gene overlap between the two connected categories; node size increases with the number of genes annotated to each functional category.
